Reaction: 10 NADH (MNXM10) + 24 ADP (MNXM40333) + 5 O2 (MNXM735438) + 24 phosphate (MNXM9) = 24 ATP (MNXM3) + 10 NAD(+) (MNXM8) + 10 H2O (WATER)
Not balanced or not checked.
Compounds:
- NADH (MNXM10; chebi:57945), C21H27N7O14P2, charge -2, SMILES NC(=O)C1=CN([C@@H]2O[C@H](COP(=O)([O-])OP(=O)([O-])OC[C@H]3O[C@@H](N4C=NC5=C4N=CN=C5N)[C@H](O)[C@@H]3O)[C@@H](O)[C@H]2O)C=CC1
- ADP (MNXM40333; chebi:456216), C10H12N5O10P2, charge -3, SMILES NC1=NC=NC2=C1N=CN2[C@@H]1O[C@H](COP(=O)([O-])OP(=O)([O-])[O-])[C@@H](O)[C@H]1O
- O2 (MNXM735438; chebi:15379), O2, charge 0, SMILES O=O
- phosphate (MNXM9; chebi:43474), HO4P, charge -2, SMILES [H]OP(=O)([O-])[O-]
- ATP (MNXM3; chebi:30616), C10H12N5O13P3, charge -4, SMILES NC1=NC=NC2=C1N=CN2[C@@H]1O[C@H](COP(=O)([O-])OP(=O)([O-])OP(=O)([O-])[O-])[C@@H](O)[C@H]1O
- NAD(+) (MNXM8; chebi:57540), C21H26N7O14P2, charge -1, SMILES NC(=O)C1=CC=C[N+]([C@@H]2O[C@H](COP(=O)([O-])OP(=O)([O-])OC[C@H]3O[C@@H](N4C=NC5=C4N=CN=C5N)[C@H](O)[C@@H]3O)[C@@H](O)[C@H]2O)=C1
- H2O (WATER; mnx:WATER), H2O, charge 0, SMILES [H]O[H]

The same reaction in each source database:
- ModelSEED: NADH + 0.5 O2 + 2.4 ADP + 2.4 Phosphate + H+ = H2O + 2.4 ATP + NAD

Names: R_RN04_m

Source identifiers: ModelSEED rxn31330
MetaNetX MNXR179748
